Reaction: NAD+ + 1-Phenyl-1,2-ethanediol <-> NADH + H+ + 1-Phenyl-2-hydroxyethanone (SABIO-RK)

Ovis aries: L-iditol 2-dehydrogenase (EC 1.1.1.14), SORD (P07846). Source: Substrate specificity of sheep liver sorbitol dehydrogenase (PMID 9461546).
  - NAD+ + 1-Phenyl-1,2-ethanediol => H+ + 1-Phenyl-2-hydroxyethanone + NADH; tissue liver